Possible Homo sapiens genes, matched automatically to the figure's text: CYP51A1, SQLE, LSS, DHCR24
Possible Mus musculus genes, matched automatically to the figure's text: Sqle, Lss, Dhcr24

Caption: The metabolic pathway converting lanosterol into ergosterol in fungi (...) and into cholesterol in animals (- - -). The red dotted line symbolizes the inhibitory effect of azoles during CYP51A1-regulated 14-demethylation. SQLE, squalene epoxidase; LSS, lanosterol synthase; ff-MAS, follicular fluid meiosis-activating sterol or 4,4′-dimethylcholesta-8,14(15),24-trien-3β-ol; DHCR24, 24-dehydrocholesterol reductase
Paper: Serum 4β-hydroxycholesterol increases during fluconazole treatment. Dieter Lütjohann, et al. Eur J Clin Pharmacol. 2021;77(5):659-669. PMC8032583, F1
Pathway figure: Serum 4Beta-hydroxycholesterol increases during fluconazole treatment
